6-(2-Chloroallylthio)purine
KEGG compound C15397

[Properties]
Formula: C8H7ClN4S
Exact mass: 226.008
Mol weight: 226.686

[Cross-references]
PubChem: 17396394
ChEBI: 79898
NIKKAJI: J2.794.339J
